Ortholog: sushi domain-containing protein 4
KEGG ortholog K23822
Symbol: SUSD4

[Functional classification]
  KEGG Orthology (KO) > Brite Hierarchies > Protein families: signaling and cellular processes > Domain-containing proteins not elsewhere classified
  Domain-containing proteins not elsewhere classified > Other domain-containing proteins > Sushi domain-containing proteins

[Genes in model organisms]
  Homo sapiens (human): SUSD4
  Mus musculus (house mouse): Susd4
  Rattus norvegicus (rat): Susd4
  Danio rerio (zebrafish): susd4

[References]
  Holmquist E et al. Sushi domain-containing protein 4 (SUSD4) inhibits complement by disrupting the formation of the classical C3 convertase. FASEB J 27:2355-66 (2013) PMID:23482636
